Transport systems of one family in the Transporter Classification Database (Holins).

Holin Gp-K of bacteriophage PM2 of marine Pseudoalteromonas species (Krupovic et al. 2007).
Example: Gp-K of phage PM2 (Q9XJR0) [Proteobacterial viruses]
Protein: k (Q9XJR0) - Uncharacterized protein Gp-k - Pseudoalteromonas phage PM2 (Bacteriophage PM2) - 1 TMS - Host membrane / Single-pass membrane protein

Putative holin
Example: Putative holin of Vibrio parahaemolyticus [Proteobacteria]
Protein: B8KDK6 - Putative uncharacterized protein - Vibrio parahaemolyticus 16 - 1 TMS

Putative holin
Example: Putative holin of Vibrio splendidus [Proteobacteria]
Protein: B7VNM4 - Putative uncharacterized protein - Vibrio splendidus (strain LGP32) - 1 TMS

Name of this entry: The Vibrio Holin (Vibrio Holin) Family (TC 1.E.30).